One subsystem of Richards2016 - Genome-scale metabolic reconstruction of Methanococcus maripaludis (iMR539) (BioModels BIOMD0000001099), a genome-scale metabolic model of Methanococcus maripaludis: 3 reactions and 1 gene.

reaction | equation | compartment | EC | gene rule | PMID
Propinol adenylate:CoA ligase (AMP-forming) | CoA + Propionyladenylate => AMP + Propionyl-CoA | cytosol | 6.2.1.1, 6.2.1.17 | MMP0148 | -
Propanoate:CoA ligase (ADP-forming) | CoA + ATP + Propionate <=> Phosphate + ADP + Propionyl-CoA | cytosol | 6.2.1.13 | MMP0148 | -
Propanoate:CoA ligase (AMP-forming) | PPi + Propionyladenylate => H+ + ATP + Propionate | cytosol | 6.2.1.1, 6.2.1.17 | MMP0148 | -

Subsystem: Protein Acetylation and Deacetylation in Bacteria